Compound: Quillaic acid 3-O-beta-D-xylosyl-1,3-(beta-D-galactosyl-1,2)-beta-D-glucuronide-28-O-beta-D-xylosyl-1,3-beta-D-xylosyl-1,4-alpha-L-rhamnosyl-1,2-beta-D-fucoside
KEGG compound C22662
Also called: Quillaic acid 3-O-beta-D-Xyl-(1->3)-[beta-D-Gal-(1->2)]-beta-D-GlcA-28-O-beta-D-Xyl-(1->3)-beta-D-Xyl-(1->4)-alpha-L-Rha-(1->2)-beta-D-Fuc

## Properties
* Formula: C69H108O36
* Exact mass: 1512.6620
* Mol weight: 1513.57

## Reactions
* Quillaic acid 3-O-beta-D-xylosyl-1,3-(beta-D-galactosyl-1,2)-beta-D-glucuronide-28-O-beta-D-xylosyl-1,4-alpha-L-rhamnosyl-1,2-beta-D-fucoside + UDP-D-xylose <=> Quillaic acid 3-O-beta-D-xylosyl-1,3-(beta-D-galactosyl-1,2)-beta-D-glucuronide-28-O-beta-D-xylosyl-1,3-beta-D-xylosyl-1,4-alpha-L-rhamnosyl-1,2-beta-D-fucoside + UDP (R13161, EC 2.4.2.-)

## Pathways
* Biosynthesis of various plant secondary metabolites (map00999)

## Cross-references
* PubChem: 497620021
